Grin2a
Organism: Mus musculus
Protein name: Glutamate receptor ionotropic, NMDA 2A

Ligands in cell-cell communication lists:
1. Il16 (Pro-interleukin-16): listed by LIANA mouse consensus, NicheNet v1, Yuzwa 2016; predicted
2. D-Serine: listed by MEBOCOST; metabolite receptor
3. Glu (made or released through Gls+Slc17a6+Slc17a7+Slc17a8): listed by NeuronChatDB; Neurotransmitter
4. Glycine: listed by MEBOCOST; metabolite receptor
5. L-Aspartic acid: listed by MEBOCOST; metabolite receptor
6. L-Glutamic acid: listed by MEBOCOST; metabolite receptor